L-arginine degradation XIII (reductive Stickland reaction) (MetaCyc pathway; reactions matched in BKMS-react)

- protein-arginine deiminase (EC 3.5.3.15) [Homo sapiens PADI1, PADI2, PADI3, PADI4; Mus musculus Padi1, Padi2, Padi3, Padi4]; arginine deiminase (EC 3.5.3.6): L-arginine + H2O = L-citrulline + NH3
   note: natural substrates
   ids: KEGG R00552; MetaCyc ARGININE-DEIMINASE-RXN; SABIO-RK 97; BRENDA BR22730,BS369889
- pyrroline-5-carboxylate reductase (EC 1.5.1.2) [Homo sapiens PYCR1, PYCR2, PYCR3; Mus musculus Pycr1, Pycr2, Pycr3; Saccharomyces cerevisiae S288C PRO3; Escherichia coli K-12 proC; Arabidopsis thaliana PROC1; Bacillus subtilis subsp. subtilis str. 168 proH, proI, proG]: L-proline + NADP+ = 1-pyrroline-5-carboxylate + NADPH + H+
   note: NADH (see R01248); natural substrates
   ids: KEGG R01251; MetaCyc PYRROLINECARBREDUCT-RXN; SABIO-RK 1470; BRENDA BR36895
- L-glutamate gamma-semialdehyde dehydrogenase (EC 1.2.1.88) [Homo sapiens ALDH4A1; Mus musculus Aldh4a1; Saccharomyces cerevisiae S288C PUT2; Escherichia coli K-12 putA; Arabidopsis thaliana ALDH12A1; Bacillus subtilis subsp. subtilis str. 168 putC, rocA]; pyrroline-5-carboxylate reductase (EC 1.5.1.2) [Homo sapiens PYCR1, PYCR2, PYCR3; Mus musculus Pycr1, Pycr2, Pycr3; Saccharomyces cerevisiae S288C PRO3; Escherichia coli K-12 proC; Arabidopsis thaliana PROC1; Bacillus subtilis subsp. subtilis str. 168 proH, proI, proG]; methylenetetrahydrofolate reductase [NAD(P)H] (EC 1.5.1.20) [Saccharomyces cerevisiae S288C MET12; Bacillus subtilis subsp. subtilis str. 168 yitJ]; proline dehydrogenase (EC 1.5.5.2) [Homo sapiens PRODH2, PRODH; Mus musculus Prodh2, Prodh; Saccharomyces cerevisiae S288C PUT1; Escherichia coli K-12 putA; Arabidopsis thaliana POX1, POX2; Bacillus subtilis subsp. subtilis str. 168 fadM, putB]: L-proline + NAD+ = 1-pyrroline-5-carboxylate + NADH + H+
   note: NADPH (see R01251); natural substrates
   ids: KEGG R01248; MetaCyc PYRROLINECARBREDUCT-RXN_WOP; SABIO-RK 1468; BRENDA BR36895_WOP,BS439688
- ornithine carbamoyltransferase (EC 2.1.3.3) [Homo sapiens OTC; Mus musculus Otc; Saccharomyces cerevisiae S288C ARG3; Escherichia coli K-12 argI, argF; Arabidopsis thaliana OTC; Bacillus subtilis subsp. subtilis str. 168 argF]; putrescine carbamoyltransferase (EC 2.1.3.6); agmatine deiminase (EC 3.5.3.12) [Arabidopsis thaliana AIH]: carbamoyl phosphate + L-ornithine = phosphate + L-citrulline
   note: natural substrates
   ids: KEGG R01398; MetaCyc ORNCARBAMTRANSFER-RXN; SABIO-RK 98; BRENDA BR43950,BS140887
- acetylornithine transaminase (EC 2.6.1.11) [Saccharomyces cerevisiae S288C ARG8; Escherichia coli K-12 argD; Arabidopsis thaliana WIN1; Bacillus subtilis subsp. subtilis str. 168 argD]; ornithine aminotransferase (EC 2.6.1.13) [Homo sapiens OAT; Mus musculus Oat; Saccharomyces cerevisiae S288C CAR2; Arabidopsis thaliana DELTA-OAT; Bacillus subtilis subsp. subtilis str. 168 rocD]; 4-aminobutyrate-2-oxoglutarate transaminase (EC 2.6.1.19) [Homo sapiens ABAT; Mus musculus Abat; Saccharomyces cerevisiae S288C UGA1; Escherichia coli K-12 gabT, puuE; Bacillus subtilis subsp. subtilis str. 168 gabT]; succinylornithine transaminase (EC 2.6.1.81) [Escherichia coli K-12 astC]: L-ornithine + 2-oxoglutarate = L-glutamate + (S)-2-amino-5-oxopentanoate
   note: natural substrates
   ids: KEGG R00667; MetaCyc ORNITHINE-GLU-AMINOTRANSFERASE-RXN; SABIO-RK 1047; BRENDA BS380017
- no enzyme assigned; spontaneous reaction (EC 0.0.0.0): L-glutamate 5-semialdehyde = (S)-1-pyrroline-5-carboxylate + H+ + H2O
   note: non enzymatic; natural substrates
   ids: KEGG R03314; MetaCyc SPONTPRO-RXN; BRENDA BR52883
Gene names in square brackets are Swiss-Prot proteins with that EC number.